Pathway figure: PD-L1+TEX in suppression of CD8+T cell activation
Paper: The potential role of tumor-derived exosomes in diagnosis, prognosis and response to therapy in cancer. Malgorzata Czystowska-Kuzmicz, et al. Expert Opin Biol Ther. ;21(2):241-258. PMC7880862, F5

Caption: Activated CD8+ T cells in the TME upregulate expression of CD69 and PD-1 (left). PD-L1expressing tumor cells produce and release soluble PD-L1 (sPD-L1) and PD-L1 tethered to the TEX membrane (right). PD-L1+TEX preferentially bind to PD-1 on CD8+ T cell, and this signal downregulates expression of phosphorylated zeta chain-associated protein kinase 70 (ZAP70) thus interfering with the TCR activation. Downregulation of the TCR- associated zeta chain upon interaction with tumor cells or TEX has been previously reported []. This negative signaling induced by the PD-L1/PD-1 interaction results in blocking downstream nuclear translocation of nuclear factor of activated T cells (NFAT) and consequently suppresses T cell activities. The role of PD-L1+TEX versus sPD-L1 in this pathway is not clear, but PD-L1 tethered to the TEX membrane might deliver stronger negative signals than sPD-L1.
